Ankrah2021 - Genome scale metabolic model of Drosophila gut microbe Acetobacter tropicalis (BioModels MODEL2002040004): Glycerophospholipid metabolism
Organism: Acetobacter tropicalis
37 reactions and 11 genes.

1. ACOAAGPAT140, EC 2.3.1.51
   1-tetradecanoyl-sn-glycerol 3-phosphate + Tetradecanoyl-CoA (n-C14:0CoA) => CoA + 1,2-ditetradecanoyl-sn-glycerol 3-phosphate  (cytoplasm)
   Genes: AtDm6_2870 or AtDm6_1724

2. ACOAAGPAT160, EC 2.3.1.51
   1-hexadecanoyl-sn-glycerol 3-phosphate + Palmitoyl-CoA (n-C16:0CoA) => CoA + 1,2-dihexadecanoyl-sn-glycerol 3-phosphate  (cytoplasm)
   Genes: AtDm6_1724 or AtDm6_2870

3. ACOAAGPAT180, EC 2.3.1.51
   1-octadecanoyl-sn-glycerol 3-phosphate + Stearoyl-CoA (n-C18:0CoA) => CoA + 1,2-dioctadecanoyl-sn-glycerol 3-phosphate  (cytoplasm)
   Genes: AtDm6_2870 or AtDm6_1724

4. Lysophospholipase L2 (2-acylglycerophosphotidate, n-C12:0), EC 3.1.1.5
   2-dodecanoyl-sn-glycerol 3-phosphate + H2O <=> Dodecanoate (n-C12:0) + Glycerol 3-phosphate + 2 H+  (cytoplasm)
   Genes: AtDm6_1749 or AtDm6_0110 or AtDm6_0587

5. Lysophospholipase L2 (2-acylglycerophosphoethanolamine, n-C12:0), EC 3.1.1.5
   2-Acyl-sn-glycero-3-phosphoethanolamine (n-C12:0) + H2O <=> Dodecanoate (n-C12:0) + sn-Glycero-3-phosphoethanolamine + H+  (cytoplasm)
   Genes: AtDm6_1749 or AtDm6_0110 or AtDm6_0587

6. Lysophospholipase L2 (2-acylglycerophosphoglycerol, n-C12:0), EC 3.1.1.5
   2-Acyl-sn-glycero-3-phosphoglycerol (n-C12:0) + H2O <=> Dodecanoate (n-C12:0) + Glycerophosphoglycerol + H+  (cytoplasm)
   Genes: AtDm6_1749 or AtDm6_0110 or AtDm6_0587

7. Lysophospholipase L2 (2-acylglycerophosphoglycerol, n-C14:0), EC 3.1.1.5
   2-Acyl-sn-glycero-3-phosphoglycerol (n-C14:0) + H2O <=> Glycerophosphoglycerol + H+ + tetradecanoate (n-C14:0)  (cytoplasm)
   Genes: AtDm6_1749 or AtDm6_0110 or AtDm6_0587

8. Lysophospholipase L2 (2-acylglycerophosphoglycerol, n-C16:0), EC 3.1.1.5
   2-Acyl-sn-glycero-3-phosphoglycerol (n-C16:0) + H2O <=> Glycerophosphoglycerol + H+ + Hexadecanoate (n-C16:0)  (cytoplasm)
   Genes: AtDm6_1749 or AtDm6_0110 or AtDm6_0587

9. Lysophospholipase L2 (2-acylglycerophosphoglycerol, n-C16:1), EC 3.1.1.5
   2-Acyl-sn-glycero-3-phosphoglycerol (n-C16:1) + H2O <=> Glycerophosphoglycerol + H+ + hexadecenoate  (cytoplasm)
   Genes: AtDm6_1749 or AtDm6_0110 or AtDm6_0587

10. Lysophospholipase L2 (2-acylglycerophosphoglycerol, n-C18:0), EC 3.1.1.5
   2-Acyl-sn-glycero-3-phosphoglycerol (n-C18:0) + H2O <=> Glycerophosphoglycerol + H+ + octadecanoate (n-C18:0)  (cytoplasm)
   Genes: AtDm6_1749 or AtDm6_0110 or AtDm6_0587

11. Lysophospholipase L2 (2-acylglycerophosphoglycerol, n-C18:1), EC 3.1.1.5
   2-Acyl-sn-glycero-3-phosphoglycerol (n-C18:1) + H2O <=> Glycerophosphoglycerol + H+ + octadecenoate  (cytoplasm)
   Genes: AtDm6_1749 or AtDm6_0110 or AtDm6_0587

12. Glycerophosphodiester phosphodiesterase (Glycerophosphoglycerol), EC 3.1.4.46
   Glycerophosphoglycerol + H2O => Glycerol 3-phosphate + Glycerol + H+  (cytoplasm)
   Genes: AtDm6_1676

13. Glycerol kinase, EC 2.7.1.30
   ATP + Glycerol <=> ADP + Glycerol 3-phosphate + H+  (cytoplasm)
   Genes: AtDm6_3074

14. Glycerol-3-phosphate dehydrogenase (ubiquinone-8), EC 1.1.5.3
   Glycerol 3-phosphate + Ubiquinone-8 => Dihydroxyacetone phosphate + Ubiquinol-8  (cytoplasm)
   Genes: AtDm6_3076

15. G3PD8, EC 1.1.5.3
   FAD + Glycerol 3-phosphate <=> Dihydroxyacetone phosphate + FADH2  (cytoplasm)
   Genes: AtDm6_3076

16. Glycerol-3-phosphate dehydrogenase (NAD), EC 1.1.1.94
   Dihydroxyacetone phosphate + H+ + NADH <=> Glycerol 3-phosphate + NAD+  (cytoplasm)
   Genes: AtDm6_1709

17. Glycerol-3-phosphate dehydrogenase (menaquinone-8), EC 1.1.5.3
   Glycerol 3-phosphate + Menaquinone 8 => Dihydroxyacetone phosphate + Menaquinol 8  (cytoplasm)
   Genes: AtDm6_3076

18. Glycerol-3-phosphate dehydrogenase (NADP), EC 1.1.1.94
   Dihydroxyacetone phosphate + H+ + NADPH <=> Glycerol 3-phosphate + NADP+  (cytoplasm)
   Genes: AtDm6_1709

19. Glycerol-3-phosphate dehydrogenase (demethylmenaquinone-8), EC 1.1.5.3
   2-Demethylmenaquinone 8 + Glycerol 3-phosphate => 2-Demethylmenaquinol 8 + Dihydroxyacetone phosphate  (cytoplasm)
   Genes: AtDm6_3076

20. Lysophospholipase L2 (2-acylglycerophosphotidate, n-C14:0), EC 3.1.1.5
   2-tetradecanoyl-sn-glycerol 3-phosphate + H2O <=> Glycerol 3-phosphate + 2 H+ + tetradecanoate (n-C14:0)  (cytoplasm)
   Genes: AtDm6_1749 or AtDm6_0110 or AtDm6_0587

21. Lysophospholipase L2 (2-acylglycerophosphotidate, n-C16:0), EC 3.1.1.5
   2-hexadecanoyl-sn-glycerol 3-phosphate + H2O <=> Glycerol 3-phosphate + 2 H+ + Hexadecanoate (n-C16:0)  (cytoplasm)
   Genes: AtDm6_1749 or AtDm6_0110 or AtDm6_0587

22. Lysophospholipase L2 (2-acylglycerophosphotidate, n-C16:1), EC 3.1.1.5
   2-hexadec-9-enoyl-sn-glycerol 3-phosphate + H2O <=> Glycerol 3-phosphate + 2 H+ + hexadecenoate  (cytoplasm)
   Genes: AtDm6_1749 or AtDm6_0110 or AtDm6_0587

23. Lysophospholipase L2 (2-acylglycerophosphotidate, n-C18:0), EC 3.1.1.5
   2-octadecanoyl-sn-glycerol 3-phosphate + H2O <=> Glycerol 3-phosphate + 2 H+ + octadecanoate (n-C18:0)  (cytoplasm)
   Genes: AtDm6_1749 or AtDm6_0110 or AtDm6_0587

24. Lysophospholipase L2 (2-acylglycerophosphotidate, n-C18:1), EC 3.1.1.5
   2-octadec-11-enoyl-sn-glycerol 3-phosphate + H2O <=> Glycerol 3-phosphate + 2 H+ + octadecenoate  (cytoplasm)
   Genes: AtDm6_1749 or AtDm6_0110 or AtDm6_0587

25. Lysophospholipase L2 (2-acylglycerophosphoethanolamine, n-C18:1), EC 3.1.1.5
   2-Acyl-sn-glycero-3-phosphoethanolamine (n-C18:1) + H2O <=> sn-Glycero-3-phosphoethanolamine + H+ + octadecenoate  (cytoplasm)
   Genes: AtDm6_1749 or AtDm6_0110 or AtDm6_0587

26. Lysophospholipase L2 (2-acylglycerophosphoethanolamine, n-C14:0), EC 3.1.1.5
   2-Acyl-sn-glycero-3-phosphoethanolamine (n-C14:0) + H2O <=> sn-Glycero-3-phosphoethanolamine + H+ + tetradecanoate (n-C14:0)  (cytoplasm)
   Genes: AtDm6_1749 or AtDm6_0110 or AtDm6_0587

27. Lysophospholipase L2 (2-acylglycerophosphoethanolamine, n-C16:0), EC 3.1.1.5
   2-Acyl-sn-glycero-3-phosphoethanolamine (n-C16:0) + H2O <=> sn-Glycero-3-phosphoethanolamine + H+ + Hexadecanoate (n-C16:0)  (cytoplasm)
   Genes: AtDm6_1749 or AtDm6_0110 or AtDm6_0587

28. Lysophospholipase L2 (2-acylglycerophosphoethanolamine, n-C16:1), EC 3.1.1.5
   2-Acyl-sn-glycero-3-phosphoethanolamine (n-C16:1) + H2O <=> sn-Glycero-3-phosphoethanolamine + H+ + hexadecenoate  (cytoplasm)
   Genes: AtDm6_1749 or AtDm6_0110 or AtDm6_0587

29. Lysophospholipase L2 (2-acylglycerophosphoethanolamine, n-C18:0), EC 3.1.1.5
   2-Acyl-sn-glycero-3-phosphoethanolamine (n-C18:0) + H2O <=> sn-Glycero-3-phosphoethanolamine + H+ + octadecanoate (n-C18:0)  (cytoplasm)
   Genes: AtDm6_1749 or AtDm6_0110 or AtDm6_0587

30. Glycerophosphodiester phosphodiesterase (Glycerophosphoethanolamine), EC 3.1.4.46
   sn-Glycero-3-phosphoethanolamine + H2O => Ethanolamine + Glycerol 3-phosphate + H+  (cytoplasm)
   Genes: AtDm6_1676

31. Ethanolamine ammonia-lyase, EC 4.3.1.7
   Ethanolamine => Acetaldehyde + Ammonium  (cytoplasm)
   Genes: AtDm6_1103 and AtDm6_1102

32. Lysophospholipase L2 (2-acylglycerophosphotidate, n-C14:1), EC 3.1.1.5
   2-tetradec-7-enoyl-sn-glycerol 3-phosphate + H2O => Glycerol 3-phosphate + 2 H+ + tetradecenoate (n-C14:1)  (cytoplasm)
   Genes: AtDm6_1749 or AtDm6_0110 or AtDm6_0587

33. Lysophospholipase L2 (2-acylglycerophosphoethanolamine, n-C14:1), EC 3.1.1.5
   2-Acyl-sn-glycero-3-phosphoethanolamine (n-C14:1) + H2O => sn-Glycero-3-phosphoethanolamine + H+ + tetradecenoate (n-C14:1)  (cytoplasm)
   Genes: AtDm6_1749 or AtDm6_0110 or AtDm6_0587

34. Lysophospholipase L2 (2-acylglycerophosphoglycerol, n-C14:1), EC 3.1.1.5
   2-Acyl-sn-glycero-3-phosphoglycerol (n-C14:1) + H2O => Glycerophosphoglycerol + H+ + tetradecenoate (n-C14:1)  (cytoplasm)
   Genes: AtDm6_1749 or AtDm6_0110 or AtDm6_0587

35. Glycerophosphodiester phosphodiesterase (Glycerophosphocholine), EC 3.1.4.46
   sn-Glycero-3-phosphocholine + H2O => Choline + Glycerol 3-phosphate + H+  (cytoplasm)
   Genes: AtDm6_1676

36. Glycerophosphodiester phosphodiesterase (Glycerophosphoserine), EC 3.1.4.46
   Glycerophosphoserine + H2O => Glycerol 3-phosphate + H+ + L-Serine  (cytoplasm)
   Genes: AtDm6_1676

37. Glycerophosphodiester phosphodiesterase (Glycerophosphoinositol), EC 3.1.4.46
   sn-Glycero-3-phospho-1-inositol + H2O => Glycerol 3-phosphate + H+ + myo-Inositol  (cytoplasm)
   Genes: AtDm6_1676